Aromatic-amino-acid aminotransferase (tyrB, PA3139); also called ARAT, AROAT

Organism: Pseudomonas aeruginosa PAO1
Location: Cytoplasm
General function: Involved in transferase activity
Specific function: An aromatic amino acid + 2-oxoglutarate = an aromatic oxo acid + L-glutamate

Reactions
4-hydroxyphenylpyruvate + L-Glutamic acid + L-Glutamate => Oxoglutaric acid + L-Tyrosine
An aromatic amino acid + Oxoglutaric acid => an aromatic oxo acid + L-Glutamate
Aromatic-Amino-Acids + alpha-Ketoglutarate => Aromatic-Oxoacids + L-glutamate

Pathways
Cysteine and methionine metabolism (pae00270); Isoquinoline alkaloid biosynthesis (pae00950); Lysine biosynthesis (pae00300); Metabolic pathways (pae01100); Novobiocin biosynthesis (pae00401); Phenylalanine metabolism (pae00360); Phenylalanine, tyrosine and tryptophan biosynthesis (pae00400); Tropane, piperidine and pyridine alkaloid biosynthesis (pae00960); Tyrosine metabolism (pae00350)

Metabolites
2-Oxo-4-methylthiobutanoic acid; 4-Hydroxyphenylpyruvic acid; alpha-Ketoglutarate; Ketoleucine; L-Aspartic acid; L-Glutamate; L-Leucine; L-Methionine; L-Phenylalanine; L-Tyrosine; Oxalacetic acid; Oxoglutaric acid; Oxygen; Phenylpyruvic acid; Prephenate

Gene Ontology
Function: binding; catalytic activity; cofactor binding; pyridoxal phosphate binding; transaminase activity; transferase activity; transferase activity, transferring nitrogenous groups
Process: biosynthetic process; cellular amino acid and derivative metabolic process; cellular amino acid metabolic process; cellular metabolic process; metabolic process